MNXR161660: Phospholipid: diacylglycerol acyltransferase (14:0/20:5(5Z,8Z,11Z,14Z,17Z)/16:1(9Z))

Reaction: 1,2-Diacyl-sn-glycerol(14:0/20:5(5Z,8Z,11Z,14Z,17Z)) (MNXM1091508) + Phosphatidylcholine(14:0/16:1(9Z)) (MNXM1093704) = 1-14:0-2-lysophosphatidylcholine (MNXM1091648) + Triacylglycerol (14:0/20:5(5Z,8Z,11Z,14Z,17Z)/16:1(9Z)) (MNXM1094164)
Not balanced or not checked.
Compounds:
- 1,2-Diacyl-sn-glycerol(14:0/20:5(5Z,8Z,11Z,14Z,17Z)) (MNXM1091508; biggM:12dgr140205n3)
- Phosphatidylcholine(14:0/16:1(9Z)) (MNXM1093704; biggM:pc1401619Z)
- 1-14:0-2-lysophosphatidylcholine (MNXM1091648; biggM:1agpc140)
- Triacylglycerol (14:0/20:5(5Z,8Z,11Z,14Z,17Z)/16:1(9Z)) (MNXM1094164; biggM:tag140205n31619Z)

The same reaction in each source database:
- BiGG PLDAGAT_MYRS_EPA_HDE_PC_1_c (Phospholipid: diacylglycerol acyltransferase (14:0/20:5(5Z,8Z,11Z,14Z,17Z)/16:1(9Z))): 1-14:0-2-lysophosphatidylcholine + Triacylglycerol (14:0/20:5(5Z,8Z,11Z,14Z,17Z)/16:1(9Z)) = 1,2-Diacyl-sn-glycerol(14:0/20:5(5Z,8Z,11Z,14Z,17Z)) + Phosphatidylcholine(14:0/16:1(9Z))
